# Nlg1
Organism: Drosophila melanogaster

Ligands in cell-cell communication lists:
Nrx-1 (Neurexin 1): listed by FlyPhoneDB2; other; high rank; annotation